MNXR179838: R_R06041_c

Reaction: GDP + (Gal)4 (GalNAc)1 (Glc)1 (GlcNAc)2 (LFuc)2 (Cer)1 = GDP-L-fucose + (Gal)4 (GalNAc)1 (Glc)1 (GlcNAc)2 (LFuc)1 (Cer)1
Not balanced or not checked.
Compounds:
- GDP (MNXM1103285; chebi:58189), C10H12N5O11P2, charge -3, SMILES NC1=NC2=C(N=CN2[C@@H]2O[C@H](COP(=O)([O-])OP(=O)([O-])[O-])[C@@H](O)[C@H]2O)C(=O)N1
- (Gal)4 (GalNAc)1 (Glc)1 (GlcNAc)2 (LFuc)2 (Cer)1 (MNXM163982; biggM:fucgalacgalfucgalacglcgal14acglcgalgluside_cho)
- GDP-L-fucose (MNXM1106004; seedM:cpd00272), C16H23N5O15P2, charge -2, SMILES C[C@@H]1O[C@@H](OP(=O)([O-])OP(=O)([O-])OC[C@H]2O[C@@H](N3C=NC4=C3N=C(N)NC4=O)[C@H](O)[C@@H]2O)[C@@H](O)[C@H](O)[C@@H]1O
- (Gal)4 (GalNAc)1 (Glc)1 (GlcNAc)2 (LFuc)1 (Cer)1 (MNXM163981; biggM:galacgalfucgalacglcgal14acglcgalgluside_cho)

The same reaction in each source database:
- ModelSEED rxn31495 (R_R06041_c): GDP-L-fucose + (Gal)4(GalNAc)1(Glc)1(GlcNAc)2(LFuc)1(Cer)1 = GDP + (Gal)4(GalNAc)1(Glc)1(GlcNAc)2(LFuc)2(Cer)1
